ANKS3 (ankyrin repeat and sterile alpha motif domain containing 3)
Signalling relations curated in SPIKE. Organism: Homo sapiens.

- Interacts with: GFI1B (Y2H) [PMID 16713569, 17145710]